A drug

Properties:
* Formula: C6508H10026N1730O2032S42
* Exact mass: 146270.2653
* Mol weight: 146360.42
* Type: Peptide Monoclonal antibody
* Sequence: (Heavy chain) QVQLQESGPG LVKPSQTLSL TCAVYGGSFS SGYWNWIRKH PGKGLEYIGY ISYNGITYHN PSLKSRITIN RDTSKNQYSL QLNSVTPEDT AVYYCARYKY DYDGGHAMDY WGQGTLVTVS SASTKGPSVF PLAPSSKSTS GGTAALGCLV KDYFPEPVTV SWNSGALTSG VHTFPAVLQS SGLYSLSSVV TVPSSSLGTQ TYICNVNHKP SNTKVDKRVE PKSCDKTHTC PPCPAPELLG GPSVFLFPPK PKDTLMISRT PEVTCVVVDV SHEDPEVKFN WYVDGVEVHN AKTKPREEQY NSTYRVVSVL TVLHQDWLNG KEYKCKVSNK ALPAPIEKTI SKAKGQPREP QVYTLPPSRE EMTKNQVSLT CLVKGFYPSD IAVEWESNGQ PENNYKTTPP VLDSDGSFFL YSKLTVDKSR WQQGNVFSCS VMHEALHNHY TQKSLSLSPG K (Light chain) DIQMTQSPSS LSASVGDRVT ITCRASQDIS NYLNWYQQKP GKAPKLLIYY TSKLHSGVPS RFSGSGSGTD YTLTISSLQP EDFATYYCQQ GSALPWTFGQ GTKVEIKRTV AAPSVFIFPP SDEQLKSGTA SVVCLLNNFY PREAKVQWKV DNALQSGNSQ ESVTEQDSKD STYSLSSTLT LSKADYEKHK VYACEVTHQG LSSPVTKSFN RGEC (Disulfide bridge: H22-H95, H148-H204, H224-L214, H230-H'230, H233-H'233, H265-H325, H371-H429, H'22-H'95, H'148-H'204, H'224-L'214, H'265-H'325, H'371-H'429, L23-L88, L134-L194, L'23-L'88, L'134-L'194)

Efficacy:
* Antineoplastic, Anti-CD134 antibody

Targets:
* TNFRSF4 (CD134, OX40)

The drug described above: Tavolimab (USAN/INN)
KEGG drug D11301

Classification:
* Target-based classification of drugs > Signaling molecules and receptors > Cytokine receptors > Tumor necrosis factor receptors > TNFRSF4 (CD134, OX40)

Cross-references:
* CAS: 1635395-25-3
* PubChem: 384585279
